Organism: Homo sapiens
Assembly: Homodimer

Components:
- PFKFB3 (6-phosphofructo-2-kinase/fructose-2,6-bisphosphatase 3, UniProt Q16875), 2 copies

EC: 2.7.1.105, 3.1.3.46
Rhea reactions: RHEA:17289, RHEA:15653
Reactome: R-HSA-71795
Evidence: physical interaction evidence used in manual assertion (ECO:0000353); intact:EBI-764483
References: PMID 15581487, PMID 17499765

Complex: 6-phosphofructo-2-kinase/fructose-2,6-biphosphatase 3 complex
Complex Portal accession: CPX-1995
Also called: PFK-2:FDPase-2; 6PF-2-K:Fru-2,6-P2ASE brain or placenta isozyme; 6PF-2-K:Fru-2,6-P2ASE inducible isozyme; PF2K-Pase3 complex

Catalyzes the synthesis and degradation of fructose 2,6-bisphosphate, therefore required for both glycolysis and gluconeogenesis. Regulated in the long term at the transcriptional level but the acute response may be controlled by phosphorylation.

Gene Ontology: fructose-2,6-bisphosphate 2-phosphatase activity (GO:0004331); 6-phosphofructo-2-kinase/fructose-2,6-biphosphatase 1 complex (GO:0043540); 6-phosphofructo-2-kinase activity (GO:0003873); gluconeogenesis (GO:0006094); fructose 2,6-bisphosphate metabolic process (GO:0006003); glycolytic process (GO:0006096)